Pharmacological activation of the HIF pathway improves the ischemic tolerance of brain-resident cells by reprogramming of glucose metabolism
Activation of the hypoxia-inducible factor pathway protects against acute ischemic stroke by reprogramming central carbon metabolism. Sarah Madai, et al. Theranostics. 2024;14(7). PMC11103502, F9

Pharmacological activation of the HIF pathway improves the ischemic tolerance of brain-resident cells by reprogramming of glucose metabolism. Preventing the destabilization and degradation of HIF-1α in neurons and astrocytes by pharmacological inhibition of PHDs using roxadustat increases their rate of glucose uptake, glycogenesis, glycolysis and the release of lactate into the extracellular space through HIF-1-dependent upregulation of GLUT1, key enzyme in glycogen synthesis, glycolytic enzymes and MCTs, respectively. Along this line, elevating cellular glucose stores concomitant with increasing the capacity for O2-independent glycolytic ATP production may represents an efficient metabolic adaptation of brain-resident cells to survive glucose and oxygen depletion during ischemic stroke. 2OG: 2-oxoglutarate; 2PG: 2-phosphoglycerate; 3PG: 3-phosphoglycerate; AcCoA: acetyl-coenzyme A; Aldo: fructose-bisphosphate aldolase; CO2: carbon dioxide; DHAP: dihydroxyacetonephosphate; Eno: enolase; F1,6P: fructose-1,6-bisphosphate; F6P: fructose-6-phosphate; G1,3P: 1,3-bisphosphoglycerate; G3P: glyceraldehyde-3-phosphate; G6P: glucose-6-phosphate; GAPDH: glyceraldehyde-3-phosphate dehydrogenase; Glc: glucose; GLUT: glucose transporter; Glyc: glycogen; GPI: glucose-6-phosphate isomerase; GSH: glutathione; HK: hexokinase; HIF: hypoxia-inducible factor; HRE: hypoxia response element; Lac: lactate; LDH: lactate dehydrogenase; MCT: monocarboxylate transporter; MS: mass spectrometry; NAD: nicotinamide adenine dinucleotide; NADP: nicotinamide adenine dinucleotide phosphate; O2: oxygen; OXPHOS: oxidative phosphorylation; PDH: pyruvate dehydrogenase; PDK1: pyruvate dehydrogenase kinase 1; PEP: phosphoenolpyruvate; PFK: phosphofructokinase; PGAM: phosphoglycerate mutase; PGK: phosphoglycerate kinase; PHD: prolyl-4-hydroxylase domain; PK: pyruvate kinase; PPP: pentose-phosphate pathway; Pyr: pyruvate; R5P: ribose-5-phosphate; SUC: succinate; TCA: tricarboxylic acid; TPI: triose-phosphate isomerase

Automatic matches of the figure's words to Homo sapiens gene names (unchecked): CAT, GPI, GAPDH, PDK1
